# Tomaralimab (USAN)
KEGG drug D11503

Properties
* Formula: C6452H9958N1706O2028S44
* Exact mass: 145193.6239
* Mol weight: 145283.25
* Type: Peptide Monoclonal antibody
* Sequence: (Heavy chain) QVQLVQSGSE LKKPGASVKL SCKASGFTFT TYGINWVRQA PGQGLEWIGW IYPRDGSTNF NENFKDRATI TVDTSASTAY MELSSLRSED TAVYFCARLT GGTFLDYWGQ GTTVTVSSAS TKGPSVFPLA PCSRSTSEST AALGCLVKDY FPEPVTVSWN SGALTSGVHT FPAVLQSSGL YSLSSVVTVP SSSLGTKTYT CNVDHKPSNT KVDKRVESKY GPPCPPCPAP EFLGGPSVFL FPPKPKDTLM ISRTPEVTCV VVDVSQEDPE VQFNWYVDGV EVHNAKTKPR EEQFNSTYRV VSVLTVLHQD WLNGKEYKCK VSNKGLPSSI EKTISKAKGQ PREPQVYTLP PSQEEMTKNQ VSLTCLVKGF YPSDIAVEWE SNGQPENNYK TTPPVLDSDG SFFLYSRLTV DKSRWQEGNV FSCSVMHEAL HNHYTQKSLS LSLGK (Light chain) DIVLTQSPAT LSLSPGERAT LSCRASESVE YYGTSLMQWY QQKPGQPPKL LIFGASNVES GVPDRFSGSG SGTDFTLKIS RVEAEDVGMY FCQQSRKLPW TFGGGTKVEI KRTVAAPSVF IFPPSDEQLK SGTASVVCLL NNFYPREAKV QWKVDNALQS GNSQESVTEQ DSKDSTYSLS STLTLSKADY EKHKVYACEV THQGLSSPVT KSFNRGEC (Disulfide bridge: H22-H96, H132-L218, H145-H201, H224-H'224, H227-'227, H259-H319, H365-H423, H'22-H'96, H'132-L'218, H'145-H'201, H'259-H'319, H'365-H'423, L23-L92, L138-L198, L'23-L'92, L'138-L'198)

Efficacy
* Antineoplastic, Anti-Toll-like receptor 2 antibody

Targets
* TLR2 (CD282)

Pathways of the targets
* Toll-like receptor signaling pathway (hsa04620)

Classification
* Target-based classification of drugs > Signaling molecules and receptors > Pattern recognition receptors > Toll-like receptors > TLR2 (CD282)

Comment
* Treatment of cancer and myelodysplastic syndrome

Cross-references
* CAS: 1449294-76-1
* PubChem: 384585479
